Organism: Homo sapiens

Receptors in cell-cell communication lists:
HCAR1 (Hydroxycarboxylic acid receptor 1): listed by Pavlicev 2017

Ligand: LDHA
Protein name: L-lactate dehydrogenase A chain